Drug: Polyoxyl oleate (NF)
KEGG drug D08973

## Properties
Formula: C18H34O2(C2H4O)n

## Efficacy
Pharmaceutic aid (emulsifying, viscosity-increasing)

## Cross-references
CAS: 9004-96-0
PubChem: 96025656
LigandBox: D08973
